A biochemical reaction

Equation
Phosphatidylglycerol + CDP-diacylglycerol <=> Cardiolipin + CMP

Compounds
  CMP (C00055, C9H14N3O8P)
  CDP-diacylglycerol (C00269, C14H19N3O15P2R2)
  Phosphatidylglycerol (C00344, C8H13O10PR2)
  Cardiolipin (C05980, C13H18O17P2R4)

Substrate-product pairs
  CMP / CDP-diacylglycerol (RC00002)
  Phosphatidylglycerol / Cardiolipin (RC00017)

Pathways
  Glycerophospholipid metabolism (map00564)
  Metabolic pathways (map01100)

This reaction is CDP-diacylglycerol:phosphatidylglycerol 3-phosphatidyltransferase.
KEGG reaction R02030

Enzymes
  cardiolipin synthase (CMP-forming) (EC 2.7.8.41)

Orthologs
  cardiolipin synthase (CMP-forming) (CRLS, K08744): human CRLS1; budding yeast CRD1; Arabidopsis CLS

Cross-references
  RHEA: 32934
